SynGO synapse annotation of Sh3gl1
Organism: Rattus norvegicus
Type: Gene Ontology causal activity model
Rationale: The authors performed conventional confocal microscopy using antibodies against endophilin 2. They demonstrate colocalization of endophilin 2 with the presynaptic marker synaptophysin in both cultured rat hippocampal neurons (figure 7) and rat brain sections (figure 8) (deep cerebellar nuclei, CA1 region and CA3 region). Experimental description: From the experimental procedures, "Double immunofluorescence experiments with rat brain sections and cultured hippocampal neurons.."

Annotated activities:
1. activity of Sh3gl1 [cell-based assay, confocal microscopy, immunodetection assay: PMID 11518713]
   occurs in: synapse (part of Schaffer collateral - CA1 synapse) [PMID 11518713]
2. activity of Sh3gl1 [cell-based assay, confocal microscopy, immunodetection assay: PMID 11518713]
   occurs in: synapse (part of hippocampal mossy fiber to CA3 synapse) [PMID 11518713]

Gene products: Sh3gl1